N-epsilon-acetyllysine
Danio rerio, Comparative Toxicogenomics Database, MeSH C016949

Effects on cell and tissue processes:
- [[Cadmium co-treated with [Polypropylenes results in increased abundance of Microplastics]] affects metabolic process] which results in increased abundance of N-epsilon-acetyllysine, in Intestines (PMID 39288879)
